A mathematical model

508. rx00444 (non-covalent binding): MYC3[AT5G46760] + NPR1[AT1G64280] [cytoplasm] (s_NPR1_cyt_pa) => MYC3|NPR1
   note:NPR1 also strongly interacted with MYC2, MYC3, and MYC4
509. rx00446 (non-covalent binding): MYC4[AT4G17880] + NPR1[AT1G64280] [cytoplasm] (s_NPR1_cyt_pa) => MYC4|NPR1
   note:NPR1 also strongly interacted with MYC2, MYC3, and MYC4
510. rx00697: (nothing) => CPI8[SOTUB03G015970.1.1]
   modifier: MYC2[AT1G32640] [nucleus] (s_MYC2_nuc_pa)
   note:In all five [CPI8] promoters tested with the LUC assay, we confirmed that a statistically significant induction occurs when treated with JA. Induction is accompanied by two increases in activity after approx. three and 19 hours after the start of the treatment [...]. Original text: Pri vseh petih [CPI8] promotorjih, ki smo jih testirali s testom z LUC, smo potrdili, da pri tretiranju z JA pride do statistično značilne indukcije. Indukcijo spremljata dva porasta aktivnosti po pribl. treh in 19 urah po začetku tretiranja [...].
511. rx00698: (nothing) => MC[SOTUB06G030610.1.1]
   modifier: MYC2[AT1G32640] [nucleus] (s_MYC2_nuc_pa)
512. rx00598: (nothing) => ADH1[AT1G77120]
   modifier: ERF-VII[AT1G53910,AT1G72360,AT2G47520,AT3G14230,AT3G16770] [cytoplasm] (s_ERFVII_cyt_pa)
   note:This suggests that stabilization of any of the three ERF-VII RAPs is sufficient to upregulate ADH1 and its gene product.
513. rx00699: CNGC2[AT5G15410] [cytoplasm] (s_CNGC2_cyt_p) => CNGC2[AT5G15410] [cytoplasm] (s_CNGC2_cyt_pa)
   modifier: Heat
   note:[...] CNGC2, and CNGC4 were found to be major regulatory components of the land plant thermosensory machinery controlling the HSR and acquired thermotolerance.
514. rx00700 (transport): Ca2+ [extracellular] => Ca2+ [cytoplasm]
   modifier: CNGC2[AT5G15410] [cytoplasm] (s_CNGC2_cyt_pa)
   note:The combination of various CNGC isoforms to encode specific types of Ca2+ channels could help assigning different Ca2+ signatures to disparate stimuli that all generate increases in cytoplasmic Ca2+
515. rx00701: CAT[AT1G20620,AT1G20630,AT4G35090,SOTUB12G027890.1.1] [peroxisome] (s_CAT_per_p) => CAT[AT1G20620,AT1G20630,AT4G35090,SOTUB12G027890.1.1] [peroxisome] (s_CAT_per_pa)
   modifier: CML|Ca2+ [cytoplasm]
   note:Our results suggest that increased cytosolic Ca2+ can reduce H2O2 levels by means of Ca2+/CaM-mediated stimulation of catalase activity
516. rx00702: (nothing) => RBOH[AT1G09090,AT1G19230,AT1G64060,AT3G45810,AT4G11230,AT4G25090,AT5G07390,AT5G47910,AT5G51060,AT5G60010,SOTUB06G025550.1.1,SOTUB06G025580.1.1,SOTUB08G028720.1.1] [cytoplasm]
   modifier: ERF-VII[AT1G53910,AT1G72360,AT2G47520,AT3G14230,AT3G16770] [cytoplasm] (s_ERFVII_cyt_pa)
   note:Under stress conditions, ERF74 moves into the nucleus, binds to the RbohD promoter and strongly up-regulates its expression within a few minutes
517. rx00703 (non-covalent binding): GI[AT1G22770] [nucleus] + DELLA[AT1G14920,AT1G66350,AT2G01570,AT3G03450,AT5G17490] [nucleus] => GAI|GI
   note:GI Interacts with the DELLA Proteins note:fix-form:complex-substrate-active
518. rx00704 (non-covalent binding): GI[AT1G22770] [cytoplasm] + PIF4[AT2G43010] => GI|PIF4
   note:Given the physical interaction between GI and PIFs through a region containing the bHLH domain, we hypothesized that GI could function to prevent the access of PIFs to their target promoters and/or affect their stability. note:fix-form:complex-substrate-active
519. rx00705: (nothing) => AGL16[AT3G57230]
   note:Arabidopsis MADS-box factor AGL16 is a negative regulator of plant response to salt stress by downregulating salt-responsive genes
520. rx00706 (biochemical reaction): Glu => P5C
   modifier: P5CS1[AT2G39800]
   note:The first and committed step in proline synthesis from glutamate is catalyzed by δ1‐pyrroline‐5‐carboxylate synthetase
521. rx00707 (biochemical reaction): P5C => Proline accumulation
   modifier: PROC1[AT5G14800]
   note:[...] proline is synthesized from ornithine, which is converted to P5C by a pyridoxal-dependent ornithine-δ-aminotransferase in mitochondria (da Rocha et al., 2012). By contrast, under osmotic stress conditions and/or nitrogen starvation, P5C is produced from glutamate by a bifunctional P5C synthetase (Székely et al., 2008; Turchetto-Zolet et al., 2009). The two pathways share the last reaction, in which L-P5C is reduced to proline by P5C reductase (P5CR; EC 1.5.1.2).
522. rx00708: (nothing) => IPT1,3,4,5,6,7,8[AT1G25410,AT1G68460,AT3G19160,AT3G23630,AT3G63110,AT4G24650,AT5G19040]
   modifier: MYB2[AT2G47190]
   note:AtMYB2 is expressed to inhibit the expression of the IPT genes to prevent cytokinin production note:fix-form:protein-product-active
523. rx00709: (nothing) => NCED[AT1G30100,AT1G78390,AT3G14440,AT3G24220,AT4G18350,AT4G19170]
   modifier: ATAF1[AT1G01720] [cytoplasm]
   note:This identifies abscisic acid biosynthetic NCED3 as an ATAF1 regulatory target gene. note:fix-form:protein-product-active
524. rx00710: (nothing) => ATAF1[AT1G01720] [nucleus]
   modifier: Drought
   note:The ATAF1 mRNA accumulated within 2 h after drought treatment. The transcript was continuously elevated for up to 10 h. The result suggests that ATAF1 transcription is induced in response to osmotic stress. note:fix-form:protein-product-active
525. rx00713: PTP1a[SOTUB06G024510.1.1] [cytoplasm] (s_PTP1a_cyt_p) => PTP1a[SOTUB06G024510.1.1] [cytoplasm] (s_PTP1a_cyt_pa)
   modifier: MKK1[SOTUB12G010200.1.1]
   note: StPTP1a functions as a phosphatase and StMKK1 increases the enzymatic activity of StPTP1a by phosphorylation of the protein at Ser-99, Tyr-223 and Thr-290.
526. rx00712: (nothing) => NAC92[AT5G39610] [nucleus]
   modifier: EIN3|NPR1 [nucleus]
   note:EIN3/EIL1 and NPR1 synergistically transactivate the promoter of ORE1 and SAG29
527. rx00711 (non-covalent binding): EIN3(like)[AT2G27050,AT3G20770] [cytoplasm] (s_EIN3like_cyt_p) + NPR1[AT1G64280] [cytoplasm] (s_NPR1_cyt_p) => EIN3|NPR1 [cytoplasm]
   note:NPR1 protein was co‐ immunoprecipitated with EIN3 protein note:fix-form:complex-product-active
528. rx00714: MPK4[AT4G01370] [cytoplasm] (s_MPK4_cyt_p) => MPK4[AT4G01370] [cytoplasm] (s_MPK4_cyt_pa)
   modifier: MKK1[AT4G26070] [cytoplasm] (s_MKK1_cyt_pa)
   note:MKK1 and MKK2 are both involved in the enhancement of MPK4 activity by elicitor treatment | Arabidopsis MPK4 is activated under a variety of biotic and abiotic stress conditions, probably through the MEKK1, MKK1/MKK2 and MPK4 kinase cascade.
529. rx00715: (nothing) => ERF11[AT1G28370] [cytoplasm]
   modifier: HY5[AT5G11260] [cytoplasm] (s_HY5_cyt_pa)
   note:HY5 binds to the AtERF11 promoter with the highest affinity in the P2′ region and activates the ABA-dependent expression of AtERF11 note:fix-form:protein-product-active
530. rx00716: (nothing) => ACS[AT1G01480,AT2G22810,AT3G49700,AT3G61510,AT4G08040,AT4G11280,AT4G26200,AT4G37770,AT5G65800] [cytoplasm] (s_ACS_cyt_p)
   modifier: ERF11[AT1G28370] [cytoplasm]
   note:[...] AtERF11 binds to the promoters of ACS2 and ACS5, presumably in the DRE region, to repress its expression, resulting in decreased ethylene biosynthesis.
531. rx00723 (biochemical reaction): InsP4 => InsP5
   modifier: ITPK1[AT5G16760]
   KEGG k00913
   note:via coordinated activities of myo-INOSITOL KINASE (MIK) and INOSITOL-TETRAKISPHOSPHATE 5,6-KINASES (ITPKs), InsP is sequentially phosphorylated to generate InsP5
532. rx00724 (biochemical reaction): InsP5 => InsP6
   modifier: IPK1[AT5G42810]
   KEGG k19786
   note:In Arabidopsis thaliana, a single gene-encoding INOSITOL PENTAKISPHOSPHATE 2-KINASE (IPK1) catalyzes the synthesis of InsP6 from InsP5
533. rx00725 (biochemical reaction): InsP6 => InsP7
   modifier: ITPK1[AT5G16760]
   KEGG k00913
   note:InsP6 is pyrophosphorylated in vitro and in planta by ITPK1/2 to generate InsP7
534. rx00726 (non-covalent binding): RAP2-6[AT1G43160] + CDK[AT5G63610] => CDK|RAP2-6
   note:Moreover, CDK8-HA were immunoprecipitated by RAP2.6-GFP in Co-IP assays confirming the physical interaction between CDK8 and RAP2.6.
535. rx00727 (non-covalent binding): SNRK2[AT1G10940,AT1G78290,AT4G33950,SOTUB02G032470.1.1] [cytoplasm] (s_SNRK2_cyt_pa) + RAP2-6[AT1G43160] => RAP2-6|SNRK2
   note:SnRK2.6-MYC was present in RAP2.6-GFP immune-complex, and RAP2.6-GFP was also pulled down by SnRK2.6-MYC. Using Y2H and BiFC assays, SnRK2.6 was demonstrated to directly interact with RAP2.6.
536. rx00728 (biochemical reaction): InsP7 => InsP8
   modifier: VIH1[AT5G15070]
   KEGG at5g15070
   note: InsP7 is further pyrophosphorylated by VIH1/2 to produce InsP8
537. rx00736: BSU1[AT1G03445] [cytoplasm] (s_BSU1_cyt_p) => BSU1[AT1G03445] [cytoplasm] (s_BSU1_cyt_pa)
   modifier: CDG1[AT3G26940]
   note:Consistent with the previous report, phosphorylation by CDG1 increased the interaction of WT BSU1 with BIN2
538. rx00737: MAPKKK8[AT4G08500] [cytoplasm] (s_MAPKKK8_cyt_p) => MAPKKK8[AT4G08500] [cytoplasm] (s_MAPKKK8_cyt_pa)
   modifier: BSU1[AT1G03445] [cytoplasm] (s_BSU1_cyt_pa)
   note: Our observations of direct interaction between BSU1 and MEKK1 support a model that BSU1 activates MEKK1 by dephosphorylating its auto-regulatory domain.
539. rx00729 (non-covalent binding): HSP70[AT3G12580] + HSP90[AT2G04030,AT3G07770,AT4G24190,AT5G52640,AT5G56000,AT5G56010,AT5G56030] + SGT1[AT4G11260,AT4G23570] => HSP70|HSP90|SGT1
   note:SGT1b–HSP70–HSP90 chaperones play a key role in JA–COR signalling note:fix-form:complex-substrate-activefix-form:complex-product-active
540. rx00730: COI1[AT2G39940] [cytoplasm] (s_COI1_cyt_p) => COI1[AT2G39940] [cytoplasm] (s_COI1_cyt_pa)
   modifier: HSP70|HSP90|SGT1
   note: JA–COR receptor COI1 is a client protein of SGT1b–HSP70–HSP90 chaperone complexes
541. rx00731: TIR1[AT3G62980] [cytoplasm] (s_TIR1_cyt_p) => TIR1[AT3G62980] [cytoplasm] (s_TIR1_cyt_pa)
   modifier: SGT1[AT4G11260,AT4G23570]
   note:The auxin receptor TIR1 is also a client protein of SGT1b
542. rx00732: CDPK[AT1G35670,AT2G17290,AT3G10660,AT4G09570,AT4G35310,AT5G04870,SOTUB12G031760.1.1] [cytoplasm] (s_CDPK_cyt_p) => CDPK[AT1G35670,AT2G17290,AT3G10660,AT4G09570,AT4G35310,AT5G04870,SOTUB12G031760.1.1] [cytoplasm] (s_CDPK_cyt_pa)
   modifier: Ca2+ [cytoplasm]
   note:The kinase activity of AK1-6H was stimulated by Ca2+ (up to 127-fold)
543. rx00733: NAC92[AT5G39610] [cytoplasm] (s_NAC92_cyt_p) => NAC92[AT5G39610] [cytoplasm] (s_NAC92_cyt_pa)
   modifier: CDPK[AT1G35670,AT2G17290,AT3G10660,AT4G09570,AT4G35310,AT5G04870,SOTUB12G031760.1.1] [cytoplasm] (s_CDPK_cyt_pa)
   note:CPK1 phosphorylates ORE1 within an intrinsically disordered region located at the C-terminal transcription regulatory domain of the ORE1 protein and controls transactivation
544. rx00734: (nothing) => ENDO1[AT1G11190]
   modifier: NAC92[AT5G39610] [cytoplasm] (s_NAC92_cyt_pa)
   note:In the presence of CPK1-VK, in addition to ORE1, a significant further increase in BFN1 promoter activation (30-fold) occurred
545. rx00735: BSU1[AT1G03445] [cytoplasm] (s_BSU1_cyt_p) => BSU1[AT1G03445] [cytoplasm] (s_BSU1_cyt_pa)
   modifier: BIK1[AT2G39660] [cytoplasm] (s_BIK1_cyt_pa)
   note:These results demonstrate that BIK1 phosphorylates the Ser251 residue of BSU1 in response to flagellin–FLS2 signalling
546. rx00738: CML12[AT2G41100] [cytoplasm] (s_CML12_cyt_p) => CML12[AT2G41100] [cytoplasm] (s_CML12_cyt_pa)
   modifier: Ca2+ [cytoplasm]
   note:TCH3 binding to PID is Ca2+ dependent
547. rx00739 (non-covalent binding): PID[AT2G34650] + CML12[AT2G41100] [cytoplasm] (s_CML12_cyt_pa) => CML12|PID
   modifier: Ca2+ [cytoplasm]
   note:TCH3 binding to PID is Ca2+ dependent
548. rx00740: PBP1[AT5G54490] [cytoplasm] (s_PBP1_cyt_p) => PBP1[AT5G54490] [cytoplasm] (s_PBP1_cyt_pa)
   modifier: Ca2+ [cytoplasm]
   note:PBP1 binding to PID is enhanced by Ca2+
549. rx00741 (non-covalent binding): PID[AT2G34650] + PBP1[AT5G54490] [cytoplasm] (s_PBP1_cyt_pa) => PBP1|PID
   note:PBP1 binding to PID is enhanced by Ca2+
550. rx00742: KRP1[AT4G27280] [cytoplasm] (s_KRP1_cyt_p) => KRP1[AT4G27280] [cytoplasm] (s_KRP1_cyt_pa)
   modifier: Ca2+ [cytoplasm]
   note:The CD-spec analysis suggested that CMI1 can bind Ca2+ at free Ca2+ concentrations ranging between 10−9 and 10−8 M
551. rx00743 (non-covalent binding): ICR1[AT1G17140] + KRP1[AT4G27280] [cytoplasm] (s_KRP1_cyt_pa) => CMI1|ICR1
   note:His-ICR1 was immunoprecipitated together with His-CMI1 using anti-CMI1 antibodies in the presence of Ca2+
552. rx00744: BSU1[AT1G03445] [cytoplasm] (s_BSU1_cyt_p) => BSU1[AT1G03445] [cytoplasm] (s_BSU1_cyt_pa)
   modifier: BRI1[AT4G39400]
   note:the brassinosteroid hormone receptor BRASSINOSTEROID INSENSITIVE 1 (BRI1) and the flagellin receptor FLAGELLIN SENSING 2 (FLS2), regulate downstream glycogen synthase kinase 3 (GSK3) and mitogen-activated protein (MAP) kinases, respectively, through phosphocoding of the BRI1-SUPPRESSOR1 (BSU1) phosphatase.
553. rx00745: (nothing) => miR398b[AT5G14545] [cytoplasm] (s_miR398b_cyt_p)
   modifier: HSFA1b[AT5G16820] [cytoplasm] (s_HSFA1b_cyt_pa)
   note:Two HSFs are responsible for the heat induction of miR398 [...] ChIP-qPCR analysis revealed that HSFA1b and HSFA7b bind to the miR398b promoter under heat stress
554. rx00746: (nothing) => SOD[AT1G08830,AT1G12520,AT2G28190,AT3G56350,AT5G18100] [cytoplasm]
   modifier: miR398b[AT5G14545] [cytoplasm] (s_miR398b_cyt_mi)
   note:[...] miR398 is controlling the level of both CSD1 and CSD2 post-transcriptionally by two means: directly by directing the slicing of their mRNAs, and indirectly by triggering cleavage of the mRNA encoding the copper chaperone necessary for their activation note:fix-form:protein-product-active
555. rx00747: HSFA1b[AT5G16820] [cytoplasm] (s_HSFA1b_cyt_p) => HSFA1b[AT5G16820] [cytoplasm] (s_HSFA1b_cyt_pa)
   modifier: Heat
   note:[...] HSF1 and HSF3 are the major heat-activated DNA-binding factors that recognize the conserved HSE sequences
556. rx00748: (nothing) => NCED[AT1G30100,AT1G78390,AT3G14440,AT3G24220,AT4G18350,AT4G19170]
   modifier: NGA1[AT2G46870]
   note:NGA1 is a transcriptional activator of NCED3 note:fix-form:protein-product-active
557. rx00749 (biochemical reaction): ABA-GE => ABA [apoplast]
   modifier: BGLU18[AT1G52400] [endoplasmic reticulum]
   KEGG r09723
   note:β-glucosidase homolog AtBG1 generates ABA from ABA-GE
558. rx00750: BGLU18[AT1G52400] [cytoplasm] (s_BGLU18_cyt_p) => BGLU18[AT1G52400] [cytoplasm] (s_BGLU18_cyt_pa)
   modifier: Drought
   note:AtBG1 enzymatic activity was activated 4-fold by dehydration
559. rx00751 (biochemical reaction): ABA [cytoplasm] => 8′ OH-ABA
   modifier: CYP707A3[AT5G45340]
   KEGG r07202
   note:CYP707A1 to A4, one of the cytochrome P450 family in Arabidopsis, as the enzyme responsible for catalysing ABA 8′-hydroxylation
560. rx00752 (biochemical reaction): 8′ OH-ABA => Phaseic acid
   KEGG r07576
   note:8'-hydroxy ABA cyclizes spontaneously (and/or enzymatically) to form PA
561. rx00753 (biochemical reaction): Phaseic acid => DPA
   modifier: PAR[unknown]
   KEGG r07577
   note:-
562. rx00754 (biochemical reaction): IAA [cytoplasm] => oxIAA
   modifier: DAO1[AT1G14130]
   KEGG r12501
   note:DIOXYGENASE FOR AUXIN OXIDATION 1 (DAO1) catalyzes formation of oxIAA in vitro and in vivo and that this mechanism regulates auxin homeostasis and plant growth
563. rx00755: (nothing) => UGT79B2[AT4G27560]
   modifier: DREB1B[AT4G25490]
   note:UGT79B2 and UGT79B3 are involved in cold stress response under the regulation of CBF1
564. rx00756: (nothing) => UGT79B3[AT4G27570]
   modifier: DREB1B[AT4G25490]
   note:UGT79B2 and UGT79B3 are involved in cold stress response under the regulation of CBF1
565. rx00757 (biochemical reaction): 12-OH-JA-Ile => 12-OH-JA
   modifier: IAR[AT1G51760,AT1G68100]
   note:IAR3 can also generate TA [tuberonic acid] by cleaving 12OH-JA-Ile
566. rx00758: (nothing) => WRKY70[AT3G56400]
   modifier: SARD1[AT1G73805] [cytoplasm]
   note:Quantitative PCR analysis of the DNA immunoprecipitated by the anti-HA antibody confirmed that WRKY70 is a binding target of SARD1 note:fix-form:protein-product-active
567. rx00759: (nothing) => WRKY70[AT3G56400]
   modifier: CBP60G[AT5G26920] [cytoplasm]
   note:To determine whether WRKY70 is also a binding target of CBP60g, we carried out ChIP-PCR experiments on transgenic plants expressing a CBP60g-HA fusion protein under its own promoter using the anti-HA antibody. As shown in Fig. 2b, CBP60g is also targeted to the promoter region of WRKY70. note:fix-form:protein-product-active
568. rx00760: (nothing) => EDS5[AT4G39030] [cytoplasm]
   modifier: SARD1[AT1G73805] [cytoplasm]
   note:ChIP-PCR experiments confirmed that SARD1 is targeted to the promoter region of EDS5 note:fix-form:protein-product-active
569. rx00761: (nothing) => EDS5[AT4G39030] [cytoplasm]
   modifier: CBP60G[AT5G26920] [cytoplasm]
   note:Further ChIP-PCR analysis showed that CBP60g also binds to the promoter region of EDS5 note:fix-form:protein-product-active
570. rx00762: (nothing) => NPR1[AT1G64280] [cytoplasm] (s_NPR1_cyt_p)
   modifier: SARD1[AT1G73805] [cytoplasm]
   note:Another candidate target gene of SARD1 identified by ChIP-seq is NPR1, which encodes a putative SA receptor11. A peak with a height of 163 was identified ∼100 bp upstream of the translation start site of NPR1 (Table 1). Binding of SARD1 to the promoter region of NPR1 was confirmed by ChIP-PCR
571. rx00763: (nothing) => NPR1[AT1G64280] [cytoplasm] (s_NPR1_cyt_p)
   modifier: CBP60G[AT5G26920] [cytoplasm]
   note:As shown in Fig. 3e, CBP60g is also targeted to the promoter region of NPR1
572. rx00764: (nothing) => FMO1[AT1G19250]
   modifier: SARD1[AT1G73805] [cytoplasm]
   note:In addition to EDS5 and NPR1, three other genes required for SAR, FMO1, ALD1 and PBS3, were identified as candidate target genes of SARD1 from the ChIP-seq data. The height of the peaks identified in the promoter regions of FMO1, ALD1 and PBS3 are 99, 138 and 199, respectively (Table 1). Binding of SARD1 to the promoters of these three genes was confirmed by ChIP-PCR experiments
573. rx00765 (non-covalent binding): ROP9[SOLYC03G114070.3.1] + RBOHB [SOLYC03G117980.3.1] => ROP9|SlRBOHB
   note:ROP9 Interacts with SlRBOHB in Yeast and in Plants.
574. rx00766: (nothing) => ALD1[AT2G13810]
   modifier: SARD1[AT1G73805] [cytoplasm]
   note:In addition to EDS5 and NPR1, three other genes required for SAR, FMO1, ALD1 and PBS3, were identified as candidate target genes of SARD1 from the ChIP-seq data. The height of the peaks identified in the promoter regions of FMO1, ALD1 and PBS3 are 99, 138 and 199, respectively (Table 1). Binding of SARD1 to the promoters of these three genes was confirmed by ChIP-PCR experiments (Fig. 4a).
575. rx00767: (nothing) => PBS3[AT5G13320]
   modifier: SARD1[AT1G73805] [cytoplasm]
   note:In addition to EDS5 and NPR1, three other genes required for SAR, FMO1, ALD1 and PBS3, were identified as candidate target genes of SARD1 from the ChIP-seq data. The height of the peaks identified in the promoter regions of FMO1, ALD1 and PBS3 are 99, 138 and 199, respectively (Table 1). Binding of SARD1 to the promoters of these three genes was confirmed by ChIP-PCR experiments (Fig. 4a). note:fix-form:protein-product-active
576. rx00768: (nothing) => FMO1[AT1G19250]
   modifier: CBP60G[AT5G26920] [cytoplasm]
   note:Three other genes required for SAR, FMO1, ALD1 and PBS3, were identified as candidate target genes of SARD1 from the ChIP-seq data. Further ChIP-PCR analysis showed that CBP60g also binds to the promoters of these genes (Fig. 4b).
577. rx00769: (nothing) => ALD1[AT2G13810]
   modifier: CBP60G[AT5G26920] [cytoplasm]
   note:Three other genes required for SAR, FMO1, ALD1 and PBS3, were identified as candidate target genes of SARD1 from the ChIP-seq data. Further ChIP-PCR analysis showed that CBP60g also binds to the promoters of these genes (Fig. 4b).
578. rx00770: (nothing) => PBS3[AT5G13320]
   modifier: CBP60G[AT5G26920] [cytoplasm]
   note:Three other genes required for SAR, FMO1, ALD1 and PBS3, were identified as candidate target genes of SARD1 from the ChIP-seq data. Further ChIP-PCR analysis showed that CBP60g also binds to the promoters of these genes (Fig. 4b). note:fix-form:protein-product-active
579. rx00771: (nothing) => EDS1[AT3G48090] [cytoplasm] (s_EDS1_cyt_p)
   modifier: SARD1[AT1G73805] [cytoplasm]
   note:ChIP-PCR experiments showed that SARD1 was targeted to the promoter regions of EDS1 and PAD4
580. rx00772: (nothing) => PAD4[AT3G52430] [cytoplasm]
   modifier: SARD1[AT1G73805] [cytoplasm]
   note:ChIP-PCR experiments showed that SARD1 was targeted to the promoter regions of EDS1 and PAD4 note:fix-form:protein-product-active
581. rx00773: (nothing) => EDS1[AT3G48090] [cytoplasm] (s_EDS1_cyt_p)
   modifier: CBP60G[AT5G26920] [cytoplasm]
   note:CBP60g is also targeted to the promoters of EDS1 and PAD4, but not NDR1 (Fig. 5b). These data suggest that induction of EDS1 and PAD4 following pathogen infection is directly regulated by SARD1 and CBP60g.
582. rx00774: (nothing) => PAD4[AT3G52430] [cytoplasm]
   modifier: CBP60G[AT5G26920] [cytoplasm]
   note:CBP60g is also targeted to the promoters of EDS1 and PAD4, but not NDR1 (Fig. 5b). These data suggest that induction of EDS1 and PAD4 following pathogen infection is directly regulated by SARD1 and CBP60g. note:fix-form:protein-product-active
583. rx00775 (non-covalent binding): HSP90[AT2G04030,AT3G07770,AT4G24190,AT5G52640,AT5G56000,AT5G56010,AT5G56030] + FKBP42[AT3G21640] => FKBP42|HSP90
   note:Interaction of the AtFKBP42 TPR domain with the COOH-terminal region of AtHsp90.1
584. rx00776: (nothing) => ADR1[AT1G33560]
   modifier: SARD1[AT1G73805] [cytoplasm]
   note:ADR1, ADR-L1 and ADR-L2 encode three closely related CC-NB-LRR proteins required for immunity mediated by TIR-NB-LRR R proteins RPP2 and RPP4. They were also identified as candidate target genes of SARD1 by ChIP-seq (Table 1). ChIP-PCR analysis confirmed that SARD1 binds to the promoter regions of these three genes (Fig. 5d).
585. rx00777: (nothing) => ADR1-L1[AT4G33300]
   modifier: SARD1[AT1G73805] [cytoplasm]
   note:ADR1, ADR-L1 and ADR-L2 encode three closely related CC-NB-LRR proteins required for immunity mediated by TIR-NB-LRR R proteins RPP2 and RPP4. They were also identified as candidate target genes of SARD1 by ChIP-seq (Table 1). ChIP-PCR analysis confirmed that SARD1 binds to the promoter regions of these three genes (Fig. 5d).
586. rx00778: (nothing) => ADR1-L2[AT5G04720]
   modifier: SARD1[AT1G73805] [cytoplasm]
   note:ADR1, ADR-L1 and ADR-L2 encode three closely related CC-NB-LRR proteins required for immunity mediated by TIR-NB-LRR R proteins RPP2 and RPP4 (ref. 35). They were also identified as candidate target genes of SARD1 by ChIP-seq (Table 1). ChIP-PCR analysis confirmed that SARD1 binds to the promoter regions of these three genes (Fig. 5d).
587. rx00779: (nothing) => ADR1[AT1G33560]
   modifier: CBP60G[AT5G26920] [cytoplasm]
   note: ChIP-PCR experiments showed that CBP60g is also targeted to the promoter regions of ADR1, ADR-L1 and ADR-L2
588. rx00780: (nothing) => ADR1-L1[AT4G33300]
   modifier: CBP60G[AT5G26920] [cytoplasm]
   note: ChIP-PCR experiments showed that CBP60g is also targeted to the promoter regions of ADR1, ADR-L1 and ADR-L2
589. rx00781: (nothing) => ADR1-L2[AT5G04720]
   modifier: CBP60G[AT5G26920] [cytoplasm]
   note: ChIP-PCR experiments showed that CBP60g is also targeted to the promoter regions of ADR1, ADR-L1 and ADR-L2
590. rx00782 (non-covalent binding): CAM1[AT5G37780] + FKBP42[AT3G21640] => FKBP42|CAM
   note:CaM binding of AtFKBP42
591. rx00783: MPK7[SOTUB08G028940.1.1] [cytoplasm] (s_MPK7_cyt_p) => MPK7[SOTUB08G028940.1.1] [cytoplasm] (s_MPK7_cyt_pa)
   modifier: MKK1[SOTUB12G010200.1.1]
   note:StMPK7 interacts with potato StMKK1 and is phosphorylated by this MAPKK
592. rx00784: (nothing) => BAK1[AT4G33430]
   modifier: SARD1[AT1G73805] [cytoplasm]
   note:Among the candidate target genes of SARD1 identified by ChIP-seq, eight genes including BAK1, BKK1, AGB1, BIK1, MEKK1, MKK4, MPK3 and CPK4 (Table 1) were previously shown to encode positive regulators of PTI. Binding of SARD1 to the promoter regions of these genes was further confirmed by ChIP-PCR (Fig. 6a).
593. rx00785: ELF3[AT2G25930] [cytoplasm] (s_ELF3_cyt_pa) => ELF3[AT2G25930] [cytoplasm] (s_ELF3_cyt_p)
   modifier: Heat
   note:High temperatures promote condensation of ELF3, and the inhibition of ELF3-DNA binding.
594. rx00786: (nothing) => PIF4[AT2G43010]
   modifier: ELF3[AT2G25930] [cytoplasm] (s_ELF3_cyt_pa)
   note:At cooler temperatures, ELF3 (as part of the evening complex) represses the expression of PIF4. As temperatures rise, a PrLD in ELF3 promotes its phase separation and the formation of liquid droplets, thus relieving the transcriptional repression of PIF4 note:fix-form:protein-product-active
595. rx00788: (nothing) => GA20ox[AT1G44090,AT1G60980,AT4G25420,AT5G07200,AT5G51810,SOTUB01G031210.1.1,SOTUB03G007160.1.1,SOTUB09G017710.1.1,SOTUB10G011620.1.1,SOTUB11G029030.1.1]
   modifier: PHOR1[SOTUB04G023130.1.1]
   note:Using RNA gel blot analysis, we have detected increased steady-state levels of the GA 20-oxidase mRNA and reduced levels of the GA 2-oxidase transcript in the PHOR1 antisense lines. note:fix-form:protein-product-active
596. rx00789 (non-covalent binding): CIPK1[AT3G17510] + CBL1[AT4G17615] => CBL1|CIPK1
   note:in vivo protein interaction analyses by BiFC showed that CIPK1 engages in alternative complex formation with either CBL1 or CBL9
597. rx00790 (non-covalent binding): CIPK1[AT3G17510] + CBL9[AT5G47100] => CBL9|CIPK1
   note:in vivo protein interaction analyses by BiFC showed that CIPK1 engages in alternative complex formation with either CBL1 or CBL9
598. rx00791: (nothing) => SERK4[AT2G13790]
   modifier: SARD1[AT1G73805] [cytoplasm]
   note:Among the candidate target genes of SARD1 identified by ChIP-seq, eight genes including BAK1, BKK1, AGB1, BIK1, MEKK1, MKK4, MPK3 and CPK4 (Table 1) were previously shown to encode positive regulators of PTI . Binding of SARD1 to the promoter regions of these genes was further confirmed by ChIP-PCR
599. rx00792: (nothing) => GB1[AT4G34460]
   modifier: SARD1[AT1G73805] [cytoplasm]
   note:Among the candidate target genes of SARD1 identified by ChIP-seq, eight genes including BAK1, BKK1, AGB1, BIK1, MEKK1, MKK4, MPK3 and CPK4 (Table 1) were previously shown to encode positive regulators of PTI . Binding of SARD1 to the promoter regions of these genes was further confirmed by ChIP-PCR
600. rx00793: (nothing) => BIK1[AT2G39660] [cytoplasm] (s_BIK1_cyt_p)
   modifier: SARD1[AT1G73805] [cytoplasm]
   note:Among the candidate target genes of SARD1 identified by ChIP-seq, eight genes including BAK1, BKK1, AGB1, BIK1, MEKK1, MKK4, MPK3 and CPK4 (Table 1) were previously shown to encode positive regulators of PTI . Binding of SARD1 to the promoter regions of these genes was further confirmed by ChIP-PCR
601. rx00794: (nothing) => MAPKKK8[AT4G08500] [cytoplasm] (s_MAPKKK8_cyt_p)
   modifier: SARD1[AT1G73805] [cytoplasm]
   note:Among the candidate target genes of SARD1 identified by ChIP-seq, eight genes including BAK1, BKK1, AGB1, BIK1, MEKK1, MKK4, MPK3 and CPK4 (Table 1) were previously shown to encode positive regulators of PTI . Binding of SARD1 to the promoter regions of these genes was further confirmed by ChIP-PCR
602. rx00795: (nothing) => MKK4,5[AT1G51660,AT3G21220] [cytoplasm] (s_MKK45_cyt_p)
   modifier: SARD1[AT1G73805] [cytoplasm]
   note:Among the candidate target genes of SARD1 identified by ChIP-seq, eight genes including BAK1, BKK1, AGB1, BIK1, MEKK1, MKK4, MPK3 and CPK4 (Table 1) were previously shown to encode positive regulators of PTI . Binding of SARD1 to the promoter regions of these genes was further confirmed by ChIP-PCR
603. rx00796: (nothing) => MPK3,6[AT2G43790,AT3G45640] [cytoplasm] (s_MPK36_cyt_p)
   modifier: SARD1[AT1G73805] [cytoplasm]
   note:Among the candidate target genes of SARD1 identified by ChIP-seq, eight genes including BAK1, BKK1, AGB1, BIK1, MEKK1, MKK4, MPK3 and CPK4 (Table 1) were previously shown to encode positive regulators of PTI . Binding of SARD1 to the promoter regions of these genes was further confirmed by ChIP-PCR
604. rx00797: (nothing) => CDPK[AT1G35670,AT2G17290,AT3G10660,AT4G09570,AT4G35310,AT5G04870,SOTUB12G031760.1.1] [cytoplasm] (s_CDPK_cyt_p)
   modifier: SARD1[AT1G73805] [cytoplasm]
   note:Among the candidate target genes of SARD1 identified by ChIP-seq, eight genes including BAK1, BKK1, AGB1, BIK1, MEKK1, MKK4, MPK3 and CPK4 (Table 1) were previously shown to encode positive regulators of PTI . Binding of SARD1 to the promoter regions of these genes was further confirmed by ChIP-PCR
605. rx00798: (nothing) => BAK1[AT4G33430]
   modifier: CBP60G[AT5G26920] [cytoplasm]
   note:Among the candidate target genes of SARD1 identified by ChIP-seq, eight genes including BAK1, BKK1, AGB1, BIK1, MEKK1, MKK4, MPK3 and CPK4 (Table 1) were previously shown to encode positive regulators of PTI . Binding of SARD1 to the promoter regions of these genes was further confirmed by ChIP-PCR. In addition, CBP60g is also targeted to the promoter regions of these genes
606. rx00799: (nothing) => SERK4[AT2G13790]
   modifier: CBP60G[AT5G26920] [cytoplasm]
   note:Among the candidate target genes of SARD1 identified by ChIP-seq, eight genes including BAK1, BKK1, AGB1, BIK1, MEKK1, MKK4, MPK3 and CPK4 (Table 1) were previously shown to encode positive regulators of PTI . Binding of SARD1 to the promoter regions of these genes was further confirmed by ChIP-PCR. In addition, CBP60g is also targeted to the promoter regions of these genes
607. rx00800: (nothing) => GB1[AT4G34460]
   modifier: CBP60G[AT5G26920] [cytoplasm]
   note:Among the candidate target genes of SARD1 identified by ChIP-seq, eight genes including BAK1, BKK1, AGB1, BIK1, MEKK1, MKK4, MPK3 and CPK4 (Table 1) were previously shown to encode positive regulators of PTI . Binding of SARD1 to the promoter regions of these genes was further confirmed by ChIP-PCR. In addition, CBP60g is also targeted to the promoter regions of these genes

This is PSSTODO (SBML model, repository NIB-SI/skm-pss-adapters). (part 7 of 9)